Pathway figure: ctDNA as a novel and promising approach for cancer diagnosis: a focus on hepatocellular carcinoma
Paper: ctDNA as a novel and promising approach for cancer diagnosis: a focus on hepatocellular carcinoma. Negin Biglari, et al. EXCLI J. 2023;22(NA). PMC10502204, F2
Text mining of the figure suggests these Homo sapiens genes: TERT, ATM, ATR, RPL5, RPL11, RPL13, RPS7, LRP5, LRP6, MDM2, APC, CTNNB1

Caption: TERT signaling upon mutation (marked with green), p53 signaling pathway (marked with blue), and Wnt-catenin pathway (marked with red) are the typical signaling pathways in HCC development. They influence carcinogenesis and development of hepatocellular carcinoma by interacting with some common oncogenes and tumor suppressors. These tasks involved: proliferation, immortalization, genomic stability, cell differentiation, and survival. The ctDNA mutation genes play essential roles in these pathways
